Kim2021 - Development of a Genome-Scale Metabolic Model and Phenome Analysis of the Probiotic Escherichia coli Strain Nissle 1917 (BioModels BIOMD0000001062): Reactions with no subsystem (part 5 of 7)
Organism: Escherichia coli
896 reactions and 480 genes.

- H2O + Phosphatidylglycerol (dioctadec-11-enoyl, n-C18:1) → 1-Acyl-sn-glycero-3-phosphoglycerol (n-C18:1) + H+ + Octadecenoate (n-C18:1) in the periplasm. Phospholipase A2 (phosphatidylglycerol, n-C18:1) (periplasm), encoded by pldA [ECOLIN_RS21930].
- 1-Acyl-sn-glycero-3-phosphoglycerol (n-C18:1) + H2O → Glycerophosphoglycerol + H+ + Octadecenoate (n-C18:1) in the periplasm. Lysophospholipase L1 (2-acylglycerophosphoglycerol, n-C18:1) (periplasm), encoded by tesA [ECOLIN_RS02920].
- 2 Phosphatidylglycerol (didodecanoyl, n-C12:0) ⇌ Cardiolipin (tetradodecanoyl, n-C12:0) + Glycerol in the periplasm. Cardiolipin synthase (periplasmic, n-C12:0), encoded by clsB [ECOLIN_RS04205] or clsA [ECOLIN_RS07540].
- Cardiolipin (tetradodecanoyl, n-C12:0) + H2O → H+ + 1,2-didodecanoyl-sn-glycerol 3-phosphate + Phosphatidylglycerol (didodecanoyl, n-C12:0) in the periplasm. Cardiolipin hydrolase (periplasm, n-C12:0), no gene assigned.
- H2O + 1,2-didodecanoyl-sn-glycerol 3-phosphate → 1,2-Diacyl-sn-glycerol (didodecanoyl, n-C12:0) + Phosphate in the periplasm. Phosphatidate phosphatase (periplasmic, n-C12:0), encoded by pgpB [ECOLIN_RS07715].
- H2O + 1,2-didodecanoyl-sn-glycerol 3-phosphate → 1-dodecanoyl-sn-glycerol 3-phosphate + Dodecanoate (n-C12:0) + H+ in the periplasm. Phospholipase A2 (phosphatidate, n-C12:0) (periplasm) (EC 3.1.1.4), encoded by pldA [ECOLIN_RS21930].
- 1-dodecanoyl-sn-glycerol 3-phosphate + H2O → Dodecanoate (n-C12:0) + Glycerol 3-phosphate + H+ in the periplasm. Lysophospholipase L1 (2-acylglycerophosphotidate, n-C12:0) (periplasm) (EC 3.1.1.5), encoded by tesA [ECOLIN_RS02920].
- H2O + 1,2-didodecanoyl-sn-glycerol 3-phosphate → 2-dodecanoyl-sn-glycerol 3-phosphate + Dodecanoate (n-C12:0) in the periplasm. Phospholipase A1 (phosphatidate, n-C12:0) (periplasm) (EC 3.1.1.32), encoded by pldA [ECOLIN_RS21930].
- Phosphatidylglycerol (didodecanoyl, n-C12:0) + H2O → 2-Acyl-sn-glycero-3-phosphoglycerol (n-C12:0) + Dodecanoate (n-C12:0) + H+ in the periplasm. Phospholipase A1 (phosphatidylglycerol, n-C12:0) (periplasm), encoded by pldA [ECOLIN_RS21930].
- H2O + Phosphatidylglycerol (didodecanoyl, n-C12:0) → 1-Acyl-sn-glycero-3-phosphoglycerol (n-C12:0) + Dodecanoate (n-C12:0) + H+ in the periplasm. Phospholipase A2 (phosphatidylglycerol, n-C12:0) (periplasm), encoded by pldA [ECOLIN_RS21930].
- 1-Acyl-sn-glycero-3-phosphoglycerol (n-C12:0) + H2O → Dodecanoate (n-C12:0) + Glycerophosphoglycerol + H+ in the periplasm. Lysophospholipase L1 (2-acylglycerophosphoglycerol, n-C12:0) (periplasm), encoded by tesA [ECOLIN_RS02920].
- 2 Phosphatidylglycerol (dihexadecanoyl, n-C16:0) ⇌ Cardiolipin (tetrahexadecanoyl, n-C16:0) + Glycerol in the periplasm. Cardiolipin synthase (periplasmic, n-C16:0), encoded by clsB [ECOLIN_RS04205] or clsA [ECOLIN_RS07540].
- Cardiolipin (tetrahexadecanoyl, n-C16:0) + H2O → H+ + 1,2-dihexadecanoyl-sn-glycerol 3-phosphate + Phosphatidylglycerol (dihexadecanoyl, n-C16:0) in the periplasm. Cardiolipin hydrolase (periplasm, n-C16:0), no gene assigned.
- H2O + 1,2-dihexadecanoyl-sn-glycerol 3-phosphate → 1,2-Diacyl-sn-glycerol (dihexadecanoyl, n-C16:0) + Phosphate in the periplasm. Phosphatidate phosphatase (periplasmic, n-C16:0) (EC 3.1.3.4), encoded by pgpB [ECOLIN_RS07715].
- H2O + 1,2-dihexadecanoyl-sn-glycerol 3-phosphate → 1-hexadecanoyl-sn-glycerol 3-phosphate + H+ + Hexadecanoate (n-C16:0) in the periplasm. Phospholipase A2 (phosphatidate, n-C16:0) (periplasm) (EC 3.1.1.4), encoded by pldA [ECOLIN_RS21930].
- 1-hexadecanoyl-sn-glycerol 3-phosphate + H2O → Glycerol 3-phosphate + H+ + Hexadecanoate (n-C16:0) in the periplasm. Lysophospholipase L1 (2-acylglycerophosphotidate, n-C16:0) (periplasm) (EC 3.1.1.5), encoded by tesA [ECOLIN_RS02920].
- H2O + 1,2-dihexadecanoyl-sn-glycerol 3-phosphate → 2-hexadecanoyl-sn-glycerol 3-phosphate + Hexadecanoate (n-C16:0) in the periplasm. Phospholipase A1 (phosphatidate, n-C16:0) (periplasm) (EC 3.1.1.32), encoded by pldA [ECOLIN_RS21930].
- Phosphatidylglycerol (dihexadecanoyl, n-C16:0) + Applipoprotein → 2-Acyl-sn-glycero-3-phosphoglycerol (n-C16:0) + Lipoprotein in the periplasm. Apolipoprotein N-acyltransferase (phosphatidylglycerol, periplasm), encoded by lpp [ECOLIN_RS09380] and lnt [ECOLIN_RS03535].
- H2O + Phosphatidylglycerol (dihexadecanoyl, n-C16:0) → 1-Acyl-sn-glycero-3-phosphoglycerol (n-C16:0) + H+ + Hexadecanoate (n-C16:0) in the periplasm. Phospholipase A2 (phosphatidylglycerol, n-C16:0) (periplasm), encoded by pldA [ECOLIN_RS21930].
- 1-Acyl-sn-glycero-3-phosphoglycerol (n-C16:0) + H2O → Glycerophosphoglycerol + H+ + Hexadecanoate (n-C16:0) in the periplasm. Lysophospholipase L1 (2-acylglycerophosphoglycerol, n-C16:0) (periplasm), encoded by tesA [ECOLIN_RS02920].
- H2O + Phosphatidylglycerol (dihexadecanoyl, n-C16:0) → 2-Acyl-sn-glycero-3-phosphoglycerol (n-C16:0) + H+ + Hexadecanoate (n-C16:0) in the periplasm. Phospholipase A1 (phosphatidylglycerol, n-C16:0) (periplasm), encoded by pldA [ECOLIN_RS21930].
- 2 Phosphatidylglycerol (dihexadec-9-enoyl, n-C16:1) ⇌ Cardiolipin (tetrahexadec-9-enoyl, n-C16:1) + Glycerol in the periplasm. Cardiolipin synthase (periplasmic, n-C16:1), encoded by clsA [ECOLIN_RS07540] or clsB [ECOLIN_RS04205].
- Cardiolipin (tetrahexadec-9-enoyl, n-C16:1) + H2O → 1,2-dihexadec-9-enoyl-sn-glycerol 3-phosphate + H+ + Phosphatidylglycerol (dihexadec-9-enoyl, n-C16:1) in the periplasm. Cardiolipin hydrolase (periplasm, n-C16:1), no gene assigned.
- H2O + 1,2-dihexadec-9-enoyl-sn-glycerol 3-phosphate → 1,2-Diacyl-sn-glycerol (dihexadec-9-enoyl, n-C16:1) + Phosphate in the periplasm. Phosphatidate phosphatase (periplasmic, n-C16:1), encoded by pgpB [ECOLIN_RS07715].
- H2O + 1,2-dihexadec-9-enoyl-sn-glycerol 3-phosphate → 1-hexadec-9-enoyl-sn-glycerol 3-phosphate + H+ + Hexadecenoate (n-C16:1) in the periplasm. Phospholipase A2 (phosphatidate, n-C16:1) (periplasm), encoded by pldA [ECOLIN_RS21930].
- 1-hexadec-9-enoyl-sn-glycerol 3-phosphate + H2O → Glycerol 3-phosphate + H+ + Hexadecenoate (n-C16:1) in the periplasm. Lysophospholipase L1 (2-acylglycerophosphotidate, n-C16:1) (periplasm), encoded by tesA [ECOLIN_RS02920].
- H2O + 1,2-dihexadec-9-enoyl-sn-glycerol 3-phosphate → 2-hexadec-9-enoyl-sn-glycerol 3-phosphate + Hexadecenoate (n-C16:1) in the periplasm. Phospholipase A1 (phosphatidate, n-C16:1) (periplasm), encoded by pldA [ECOLIN_RS21930].
- H2O + Phosphatidylglycerol (dihexadec-9-enoyl, n-C16:1) → 2-Acyl-sn-glycero-3-phosphoglycerol (n-C16:1) + H+ + Hexadecenoate (n-C16:1) in the periplasm. Phospholipase A1 (phosphatidylglycerol, n-C16:1) (periplasm), encoded by pldA [ECOLIN_RS21930].
- H2O + Phosphatidylglycerol (dihexadec-9-enoyl, n-C16:1) → 1-Acyl-sn-glycero-3-phosphoglycerol (n-C16:1) + H+ + Hexadecenoate (n-C16:1) in the periplasm. Phospholipase A2 (phosphatidylglycerol, n-C16:1) (periplasm), encoded by pldA [ECOLIN_RS21930].
- 1-Acyl-sn-glycero-3-phosphoglycerol (n-C16:1) + H2O → Glycerophosphoglycerol + H+ + Hexadecenoate (n-C16:1) in the periplasm. Lysophospholipase L1 (2-acylglycerophosphoglycerol, n-C16:1) (periplasm), encoded by tesA [ECOLIN_RS02920].
- 2 Phosphatidylglycerol (ditetradecanoyl, n-C14:0) ⇌ Cardiolipin (tetratetradecanoyl, n-C14:0) + Glycerol in the periplasm. Cardiolipin synthase (periplasmic, n-C14:0), encoded by clsA [ECOLIN_RS07540] or clsB [ECOLIN_RS04205].
- Cardiolipin (tetratetradecanoyl, n-C14:0) + H2O → H+ + 1,2-ditetradecanoyl-sn-glycerol 3-phosphate + Phosphatidylglycerol (ditetradecanoyl, n-C14:0) in the periplasm. Cardiolipin hydrolase (periplasm, n-C14:0), no gene assigned.
- 1,2-ditetradecanoyl-sn-glycerol 3-phosphate + H2O → 1,2-Diacyl-sn-glycerol (ditetradecanoyl, n-C14:0) + Phosphate in the periplasm. Phosphatidate phosphatase (periplasmic, n-C14:0), encoded by pgpB [ECOLIN_RS07715].
- H2O + 1,2-ditetradecanoyl-sn-glycerol 3-phosphate → 1-tetradecanoyl-sn-glycerol 3-phosphate + H+ + Tetradecanoate (n-C14:0) in the periplasm. Phospholipase A2 (phosphatidate, n-C14:0) (periplasm) (EC 3.1.1.4), encoded by pldA [ECOLIN_RS21930].
- 1-tetradecanoyl-sn-glycerol 3-phosphate + H2O → Glycerol 3-phosphate + H+ + Tetradecanoate (n-C14:0) in the periplasm. Lysophospholipase L1 (2-acylglycerophosphotidate, n-C14:0) (periplasm) (EC 3.1.1.5), encoded by tesA [ECOLIN_RS02920].
- H2O + 1,2-ditetradecanoyl-sn-glycerol 3-phosphate → 2-tetradecanoyl-sn-glycerol 3-phosphate + Tetradecanoate (n-C14:0) in the periplasm. Phospholipase A1 (phosphatidate, n-C14:0) (periplasm) (EC 3.1.1.32), encoded by pldA [ECOLIN_RS21930].
- H2O + Phosphatidylglycerol (ditetradecanoyl, n-C14:0) → 2-Acyl-sn-glycero-3-phosphoglycerol (n-C14:0) + H+ + Tetradecanoate (n-C14:0) in the periplasm. Phospholipase A1 (phosphatidylglycerol, n-C14:0) (periplasm), encoded by pldA [ECOLIN_RS21930].
- H2O + Phosphatidylglycerol (ditetradecanoyl, n-C14:0) → 1-Acyl-sn-glycero-3-phosphoglycerol (n-C14:0) + H+ + Tetradecanoate (n-C14:0) in the periplasm. Phospholipase A2 (phosphatidylglycerol, n-C14:0) (periplasm), encoded by pldA [ECOLIN_RS21930].
- 1-Acyl-sn-glycero-3-phosphoglycerol (n-C14:0) + H2O → Glycerophosphoglycerol + H+ + Tetradecanoate (n-C14:0) in the periplasm. Lysophospholipase L1 (2-acylglycerophosphoglycerol, n-C14:0) (periplasm), encoded by tesA [ECOLIN_RS02920].
- 2 Phosphatidylglycerol (ditetradec-7-enoyl, n-C14:1) ⇌ Cardiolipin (tetratetradec-7-enoyl, n-C14:1) + Glycerol in the periplasm. Cardiolipin synthase (periplasmic, n-C14:1), encoded by clsA [ECOLIN_RS07540] or clsB [ECOLIN_RS04205].
- Cardiolipin (tetratetradec-7-enoyl, n-C14:1) + H2O → 1,2-ditetradec-7-enoyl-sn-glycerol 3-phosphate + H+ + Phosphatidylglycerol (ditetradec-7-enoyl, n-C14:1) in the periplasm. Cardiolipin hydrolase (periplasm, n-C14:1), no gene assigned.
- H2O + 1,2-ditetradec-7-enoyl-sn-glycerol 3-phosphate → 1,2-Diacyl-sn-glycerol (ditetradec-7-enoyl, n-C14:1) + Phosphate in the periplasm. Phosphatidate phosphatase (periplasmic, n-C14:1), encoded by pgpB [ECOLIN_RS07715].
- H2O + 1,2-ditetradec-7-enoyl-sn-glycerol 3-phosphate → 1-tetradec-7-enoyl-sn-glycerol 3-phosphate + H+ + Tetradecenoate (n-C14:1) in the periplasm. Phospholipase A2 (phosphatidate, n-C14:1) (periplasm) (EC 3.1.1.4), encoded by pldA [ECOLIN_RS21930].
- 1-tetradec-7-enoyl-sn-glycerol 3-phosphate + H2O → Glycerol 3-phosphate + H+ + Tetradecenoate (n-C14:1) in the periplasm. Lysophospholipase L1 (2-acylglycerophosphotidate, n-C14:1) (periplasm) (EC 3.1.1.5), encoded by tesA [ECOLIN_RS02920].
- H2O + 1,2-ditetradec-7-enoyl-sn-glycerol 3-phosphate → 2-tetradec-7-enoyl-sn-glycerol 3-phosphate + Tetradecenoate (n-C14:1) in the periplasm. Phospholipase A1 (phosphatidate, n-C14:1) (periplasm) (EC 3.1.1.32), encoded by pldA [ECOLIN_RS21930].
- H2O + Phosphatidylglycerol (ditetradec-7-enoyl, n-C14:1) → 2-Acyl-sn-glycero-3-phosphoglycerol (n-C14:1) + H+ + Tetradecenoate (n-C14:1) in the periplasm. Phospholipase A1 (phosphatidylglycerol, n-C14:1) (periplasm), encoded by pldA [ECOLIN_RS21930].
- H2O + Phosphatidylglycerol (ditetradec-7-enoyl, n-C14:1) → 1-Acyl-sn-glycero-3-phosphoglycerol (n-C14:1) + H+ + Tetradecenoate (n-C14:1) in the periplasm. Phospholipase A2 (phosphatidylglycerol, n-C14:1) (periplasm), encoded by pldA [ECOLIN_RS21930].
- 1-Acyl-sn-glycero-3-phosphoglycerol (n-C14:1) + H2O → Glycerophosphoglycerol + H+ + Tetradecenoate (n-C14:1) in the periplasm. Lysophospholipase L1 (2-acylglycerophosphoglycerol, n-C14:1) (periplasm), encoded by tesA [ECOLIN_RS02920].
- Propanal + H2O + Nicotinamide adenine dinucleotide phosphate → 2 H+ + Nicotinamide adenine dinucleotide phosphate - reduced + Propionate (n-C3:0) in the cytosol. Aldehyde dehydrogenase (propanal, NADP), encoded by aldB [ECOLIN_RS26555] or ahr [ECOLIN_RS24715] or yqhD [ECOLIN_RS17335].
- 1.5 O2 + Protoporphyrinogen IX → 3 H2O + Protoporphyrin in the cytosol. Protoporphyrinogen oxidase (aerobic) (EC 1.3.3.4), encoded by hemG [ECOLIN_RS22200].
- D-Lactate + Ubiquinone-8 → Pyruvate + Ubiquinol-8 in the cytosol. D-lactate dehydrogenase, encoded by dld [ECOLIN_RS12495].
- GDP-4-dehydro-6-deoxy-D-mannose → GDP-4-oxo-L-fucose in the cytosol. GDP-4-dehydro-6-deoxy-D-mannose epimerase (EC 5), encoded by fcl [ECOLIN_RS12090].
- GDP-4-oxo-L-fucose + H+ + Nicotinamide adenine dinucleotide phosphate - reduced → GDP-L-fucose + Nicotinamide adenine dinucleotide phosphate in the cytosol. GDP-4-oxo-L-fucose reductase (EC 1.1.1.271), encoded by fcl [ECOLIN_RS12090].
- Phosphatidylethanolamine (ditetradecanoyl, n-C14:0) + H2O → 2-Acyl-sn-glycero-3-phosphoethanolamine (n-C14:0) + H+ + Tetradecanoate (n-C14:0) in the periplasm. Phospholipase A1 (phosphatidylethanolamine, n-C14:0) (periplasm), encoded by pldA [ECOLIN_RS21930].
- 2-Acyl-sn-glycero-3-phosphoethanolamine (n-C14:0) + H2O → Sn-Glycero-3-phosphoethanolamine + H+ + Tetradecanoate (n-C14:0) in the cytosol. Lysophospholipase L2 (2-acylglycerophosphoethanolamine, n-C14:0), encoded by pldB [ECOLIN_RS21960].
- Phosphatidylethanolamine (dihexadecanoyl, n-C16:0) + H2O → 2-Acyl-sn-glycero-3-phosphoethanolamine (n-C16:0) + H+ + Hexadecanoate (n-C16:0) in the periplasm. Phospholipase A1 (phosphatidylethanolamine, n-C16:0) (periplasm) (EC 3.1.1.32), encoded by pldA [ECOLIN_RS21930].
- Phosphatidylethanolamine (dihexadec-9enoyl, n-C16:1) + H2O → 2-Acyl-sn-glycero-3-phosphoethanolamine (n-C16:1) + Hexadecenoate (n-C16:1) + H+ in the periplasm. Phospholipase A1 (phosphatidylethanolamine, n-C16:1) (periplasm), encoded by pldA [ECOLIN_RS21930].
- 2-Acyl-sn-glycero-3-phosphoethanolamine (n-C18:0) + H2O → Octadecanoate (n-C18:0) + Sn-Glycero-3-phosphoethanolamine + H+ in the cytosol. Lysophospholipase L2 (2-acylglycerophosphoethanolamine, n-C18:0) (EC 3.1.1.5), encoded by pldB [ECOLIN_RS21960].
- 2-Acyl-sn-glycero-3-phosphoglycerol (n-C16:1) + H2O → Glycerophosphoglycerol + H+ + Hexadecenoate (n-C16:1) in the cytosol. Lysophospholipase L2 (2-acylglycerophosphoglycerol, n-C16:1), encoded by pldB [ECOLIN_RS21960].
- 2-Acyl-sn-glycero-3-phosphoglycerol (n-C18:1) + H2O → Glycerophosphoglycerol + H+ + Octadecenoate (n-C18:1) in the cytosol. Lysophospholipase L2 (2-acylglycerophosphoglycerol, n-C18:1), encoded by pldB [ECOLIN_RS21960].
- D-Glucose 1-phosphate + H2O → D-Glucose + Phosphate in the periplasm. Glucose-1-phosphatase (EC 3.1.3.10), encoded by phoA [ECOLIN_RS02330].
- 2 O2 + Ubiquinol-8 → 2 H+ + 2 Superoxide anion + Ubiquinone-8 in the cytosol. Quinol monooxygenase (Ubiquinol-8), encoded by ygiN [ECOLIN_RS17455].
- 2-Acyl-sn-glycero-3-phosphoethanolamine (n-C14:1) + H2O → Sn-Glycero-3-phosphoethanolamine + H+ + Tetradecenoate (n-C14:1) in the cytosol. Lysophospholipase L2 (2-acylglycerophosphoethanolamine, n-C14:1), encoded by pldB [ECOLIN_RS21960].
- 2-Acyl-sn-glycero-3-phosphoethanolamine (n-C16:1) + H2O → Sn-Glycero-3-phosphoethanolamine + H+ + Hexadecenoate (n-C16:1) in the cytosol. Lysophospholipase L2 (2-acylglycerophosphoethanolamine, n-C16:1), encoded by pldB [ECOLIN_RS21960].
- 2-Acyl-sn-glycero-3-phosphoethanolamine (n-C18:1) + H2O → Sn-Glycero-3-phosphoethanolamine + H+ + Octadecenoate (n-C18:1) in the cytosol. Lysophospholipase L2 (2-acylglycerophosphoethanolamine, n-C18:1), encoded by pldB [ECOLIN_RS21960].
- 2-Acyl-sn-glycero-3-phosphoglycerol (n-C18:0) + H2O → Glycerophosphoglycerol + H+ + Octadecanoate (n-C18:0) in the cytosol. Lysophospholipase L2 (2-acylglycerophosphoglycerol, n-C18:0), encoded by pldB [ECOLIN_RS21960].
- 2-Acyl-sn-glycero-3-phosphoglycerol (n-C14:1) + H2O → Glycerophosphoglycerol + H+ + Tetradecenoate (n-C14:1) in the cytosol. Lysophospholipase L2 (2-acylglycerophosphoglycerol, n-C14:1), encoded by pldB [ECOLIN_RS21960].
- Trans-Dec-2-enoyl-[acyl-carrier protein] ⇌ Cis-dec-3-enoyl-[acyl-carrier protein] (n-C10:1) in the cytosol. Trans-2-decenoyl-ACP isomerase, encoded by fabA [ECOLIN_RS05010].
- Cis-dec-3-enoyl-[acyl-carrier protein] (n-C10:1) + H+ + Malonyl-[acyl-carrier protein] → 3-oxo-cis-dodec-5-enoyl-[acyl-carrier protein] + Acyl carrier protein + CO2 in the cytosol. 3-oxoacyl-[acyl-carrier-protein] synthase (n-C12:1) (EC 2.3.1.41), encoded by fabB [ECOLIN_RS13460].
- 3-oxo-cis-dodec-5-enoyl-[acyl-carrier protein] + H+ + Nicotinamide adenine dinucleotide phosphate - reduced → (R)-3-hydroxy-cis-dodec-5-enoyl-[acyl-carrier protein] + Nicotinamide adenine dinucleotide phosphate in the cytosol. 3-oxoacyl-[acyl-carrier-protein] reductase (n-C12:1) (EC 1.1.1.100), encoded by fabG [ECOLIN_RS05445].
- (R)-3-hydroxy-cis-dodec-5-enoyl-[acyl-carrier protein] → Trans-3-cis-5-dodecenoyl-[acyl-carrier protein] + H2O in the cytosol. 3-hydroxyacyl-[acyl-carrier-protein] dehydratase (n-C12:1) (EC 4.2.1.61), encoded by fabA [ECOLIN_RS05010] or fabZ [ECOLIN_RS00980].
- H+ + Nicotinamide adenine dinucleotide phosphate - reduced + Trans-3-cis-5-dodecenoyl-[acyl-carrier protein] → Cis-dodec-5-enoyl-[acyl-carrier protein] (n-C12:1) + Nicotinamide adenine dinucleotide phosphate in the cytosol. Enoyl-[acyl-carrier-protein] reductase (NADPH) (n-C12:1) (EC 1.3.1.10), encoded by fabI [ECOLIN_RS07775].
- Cis-dodec-5-enoyl-[acyl-carrier protein] (n-C12:1) + H+ + Malonyl-[acyl-carrier protein] → 3-oxo-cis-myristol-7-eoyl-[acyl-carrier protein] + Acyl carrier protein + CO2 in the cytosol. 3-oxoacyl-[acyl-carrier-protein] synthase (n-C14:1) (EC 2.3.1.41), encoded by fabB [ECOLIN_RS13460].
- 3-oxo-cis-myristol-7-eoyl-[acyl-carrier protein] + H+ + Nicotinamide adenine dinucleotide phosphate - reduced → (R)-3-hydroxy-cis-myristol-7-eoyl-[acyl-carrier protein] + Nicotinamide adenine dinucleotide phosphate in the cytosol. 3-oxoacyl-[acyl-carrier-protein] reductase (n-C14:1) (EC 1.1.1.100), encoded by fabG [ECOLIN_RS05445].
- (R)-3-hydroxy-cis-myristol-7-eoyl-[acyl-carrier protein] → H2O + Trans-3-cis-7-myristoleoyl-[acyl-carrier protein] in the cytosol. 3-hydroxyacyl-[acyl-carrier-protein] dehydratase (n-C14:1) (EC 4.2.1.61), encoded by fabA [ECOLIN_RS05010] or fabZ [ECOLIN_RS00980].
- Trans-3-cis-7-myristoleoyl-[acyl-carrier protein] + H+ + Nicotinamide adenine dinucleotide phosphate - reduced → Nicotinamide adenine dinucleotide phosphate + Cis-tetradec-7-enoyl-[acyl-carrier protein] (n-C14:1) in the cytosol. Enoyl-[acyl-carrier-protein] reductase (NADPH) (n-C14:1) (EC 1.3.1.10), encoded by fabI [ECOLIN_RS07775].
- H+ + Nicotinamide adenine dinucleotide - reduced + Trans-3-cis-7-myristoleoyl-[acyl-carrier protein] → Nicotinamide adenine dinucleotide + Cis-tetradec-7-enoyl-[acyl-carrier protein] (n-C14:1) in the cytosol. Enoyl-[acyl-carrier-protein] reductase (NADH) (n-C14:1) (EC 1.3.1.9), encoded by fabI [ECOLIN_RS07775].
- H+ + Nicotinamide adenine dinucleotide - reduced + Trans-3-cis-5-dodecenoyl-[acyl-carrier protein] → Cis-dodec-5-enoyl-[acyl-carrier protein] (n-C12:1) + Nicotinamide adenine dinucleotide in the cytosol. Enoyl-[acyl-carrier-protein] reductase (NADH) (n-C12:1) (EC 1.3.1.9), encoded by fabI [ECOLIN_RS07775].
- Decanoyl-CoA (n-C10:0CoA) + H2O → Coenzyme A + Decanoate (n-C10:0) + H+ in the cytosol. Fatty-acid-CoA thioesterase (decanoate) (EC 3.1.2.2), encoded by tesB [ECOLIN_RS02705].
- H2O + Octanoyl-CoA (n-C8:0CoA) → Coenzyme A + H+ + Octanoate (n-C8:0) in the cytosol. Fatty-acid-CoA thioesterase (octanoate), encoded by tesB [ECOLIN_RS02705].
- Phosphatidylethanolamine (didodecanoyl, n-C12:0) + H2O → 2-Acyl-sn-glycero-3-phosphoethanolamine (n-C12:0) + Dodecanoate (n-C12:0) + H+ in the periplasm. Phospholipase A1 (phosphatidylethanolamine, n-C12:0) (periplasm), encoded by pldA [ECOLIN_RS21930].
- Tetradecenoyl-CoA (n-C14:1CoA) + H2O → Coenzyme A + H+ + Tetradecenoate (n-C14:1) in the cytosol. Fatty-acid-CoA thioesterase (tetradecenoate), encoded by tesB [ECOLIN_RS02705].
- Applipoprotein + Phosphatidylethanolamine (dihexadecanoyl, n-C16:0) → Lipoprotein + 2-Acyl-sn-glycero-3-phosphoethanolamine (n-C16:0) in the periplasm. Apolipoprotein N-acyltransferase (phosphatidylethanolamine, periplasm), encoded by lpp [ECOLIN_RS09380] and lnt [ECOLIN_RS03535].
- Hexadecenoyl-CoA (n-C16:1CoA) + H2O → Coenzyme A + H+ + Hexadecenoate (n-C16:1) in the cytosol. Fatty-acid-CoA thioesterase (hexadecenoate), encoded by tesB [ECOLIN_RS02705].
- Phosphatidylethanolamine (dioctadec-11-enoyl, n-C18:1) + H2O → 2-Acyl-sn-glycero-3-phosphoethanolamine (n-C18:1) + H+ + Octadecenoate (n-C18:1) in the periplasm. Phospholipase A1 (phosphatidylethanolamine, n-C18:1) (periplasm), encoded by pldA [ECOLIN_RS21930].
- L-Prolinylglycine + H2O → Glycine + L-Proline in the cytosol. Aminopeptidase (pro-gly), encoded by pepB [ECOLIN_RS14330] or pepN [ECOLIN_RS04935] or pepA [ECOLIN_RS24695] or pepD [ECOLIN_RS01800].
- L-Proline + Ubiquinone-8 → 1-Pyrroline-5-carboxylate + H+ + Ubiquinol-8 in the cytosol. Proline dehydrogenase (q8), encoded by putA [ECOLIN_RS05290].
- Phosphatidylglycerophosphate (ditetradecanoyl, n-C14:0) + H2O → Phosphatidylglycerol (ditetradecanoyl, n-C14:0) + Phosphate in the periplasm. Phosphatidylglycerol phosphate phosphatase (periplasm, n-C14:0), encoded by pgpA [ECOLIN_RS02525] or pgpB [ECOLIN_RS07715].
- Phosphatidylglycerophosphate (ditetradec-7-enoyl, n-C14:1) + H2O → Phosphatidylglycerol (ditetradec-7-enoyl, n-C14:1) + Phosphate in the periplasm. Phosphatidylglycerol phosphate phosphatase (periplasm, n-C14:1), encoded by pgpA [ECOLIN_RS02525] or pgpB [ECOLIN_RS07715].
- Phosphatidylglycerophosphate (dihexadecanoyl, n-C16:0) + H2O → Phosphatidylglycerol (dihexadecanoyl, n-C16:0) + Phosphate in the periplasm. Phosphatidylglycerol phosphate phosphatase (periplasm, n-C16:0) (EC 3.1.3.27), encoded by pgpA [ECOLIN_RS02525] or pgpB [ECOLIN_RS07715].
- Phosphatidylglycerophosphate (dioctadecanoyl, n-C18:0) + H2O → Phosphatidylglycerol (dioctadecanoyl, n-C18:0) + Phosphate in the periplasm. Phosphatidylglycerol phosphate phosphatase (periplasm, n-C18:0) (EC 3.1.3.27), encoded by pgpA [ECOLIN_RS02525] or pgpB [ECOLIN_RS07715].
- Phosphatidylethanolamine (dioctadecanoyl, n-C18:0) + H2O → 2-Acyl-sn-glycero-3-phosphoethanolamine (n-C18:0) + H+ + Octadecanoate (n-C18:0) in the periplasm. Phospholipase A1 (phosphatidylethanolamine, n-C18:0) (periplasm) (EC 3.1.1.32), encoded by pldA [ECOLIN_RS21930].
- ATP + Dephospho-CoA → 2'-(5''-triphosphoribosyl)-3'-dephospho-CoA + Adenine in the cytosol. Triphosphoribosyl-dephospho-CoA synthase (EC 2.4.2.52), encoded by citG [ECOLIN_RS03350].
- Hydrogen peroxide + Reduced thioredoxin → 2 H2O + Oxidized thioredoxin in the cytosol. Hydrogen peroxide reductase (thioredoxin) (EC 1.11.1.15, 1.11.1.16), encoded by (trxA [ECOLIN_RS21705] and bcp [ECOLIN_RS14155]) or btuE [ECOLIN_RS09555] or (trxC [ECOLIN_RS14615] and bcp [ECOLIN_RS14155]).
- 2-tetradec-7-enoyl-sn-glycerol 3-phosphate + H2O → Glycerol 3-phosphate + 2 H+ + Tetradecenoate (n-C14:1) in the cytosol. Lysophospholipase L2 (2-acylglycerophosphotidate, n-C14:1) (EC 3.1.1.5), encoded by pldB [ECOLIN_RS21960].
- Glycerophosphoserine + H2O → Glycerol 3-phosphate + H+ + L-Serine in the cytosol. Glycerophosphodiester phosphodiesterase (Glycerophosphoserine) (EC 3.1.4.46), encoded by ugpQ [ECOLIN_RS19725].
- 2 Deoxy D glucose 6 phosphate + H2O → 2 Deoxy D glucose + Phosphate in the cytosol. 2 deoxyglucose 6 phosphatase (EC 3.1.3.68), encoded by yigL [ECOLIN_RS21965] or hxpB [ECOLIN_RS09640] or hxpA [ECOLIN_RS13310] or cof [ECOLIN_RS02670].
- Two linked disacharide pentapeptide murein units (uncrosslinked, middle of chain) → D-Alanine + Two disacharide linked murein units, pentapeptide crosslinked tetrapeptide (A2pm->D-ala) (middle of chain) in the periplasm. Murein crosslinking transpeptidase 1A:(A2pm->D-ala) (periplasm), encoded by (mrdA [ECOLIN_RS03460] and ftsI [ECOLIN_RS00450] and mrcA [ECOLIN_RS19395]) or (mrdA [ECOLIN_RS03460] and ftsI [ECOLIN_RS00450] and mrcB [ECOLIN_RS00835]).
- Two disacharide linked murein units, pentapeptide crosslinked tetrapeptide (A2pm->D-ala) (middle of chain) + H2O → Two disacharide linked murein units, tetrapeptide corsslinked tetrapeptide (A2pm->D-ala) (middle of chain) + D-Alanine in the periplasm. Murein D,D-carboxypeptidase (murein5px4p) (periplasm) (EC 3.4.16.4), encoded by dacA [ECOLIN_RS03445] or dacB [ECOLIN_RS18325] or dacC [ECOLIN_RS04460] or dacD [ECOLIN_RS11905] or ampH [ECOLIN_RS02290].
- H2O + Two disacharide linked murein units, tetrapeptide corsslinked tetrapeptide (A2pm->D-ala) (middle of chain) → Two linked disacharide tetrapeptide murein units (uncrosslinked, middle of chain) in the periplasm. Murein D,D-endopeptidase (murein4px4p) (periplasm), encoded by dacB [ECOLIN_RS18325] or mepA [ECOLIN_RS13485] or pbpG [ECOLIN_RS12500] or mepH [ECOLIN_RS09225] or mepM [ECOLIN_RS10340] or mepS [ECOLIN_RS12720] or ampH [ECOLIN_RS02290].
- Two linked disacharide tetrapeptide murein units (uncrosslinked, middle of chain) → 2 N-Acetyl-D-glucosamine(anhydrous)N-Acetylmuramyl-tetrapeptide in the periplasm. Murein lytic transglycosylase (murein4p4p) (periplasm), encoded by mltC [ECOLIN_RS16480] or slt [ECOLIN_RS25210] or mltA [ECOLIN_RS15675] or mltB [ECOLIN_RS15070] or emtA [ECOLIN_RS07205] or mltF [ECOLIN_RS14475] or mltD [ECOLIN_RS01155].
- N-Acetyl-D-glucosamine(anhydrous)N-Acetylmuramyl-tetrapeptide + H2O → L-alanine-D-glutamate-meso-2,6-diaminoheptanedioate-D-alanine + N-Acetyl-D-glucosamine(anhydrous)N-Acetylmuramic acid in the periplasm. N-Acetyl-D-glucosamine(anhydrous)N-Acetylmuramyl-tetrapeptide amidase (periplasm), encoded by amiC [ECOLIN_RS15815] or amiB [ECOLIN_RS24215] or amiA [ECOLIN_RS13960] or amiD [ECOLIN_RS04615].
- L-alanine-D-glutamate-meso-2,6-diaminoheptanedioate-D-alanine + H2O → L-alanine-D-glutamate-meso-2,6-diaminoheptanedioate + D-Alanine in the periplasm. Tetrapeptide L,D-carboxypeptidase (periplasm), encoded by mepS [ECOLIN_RS12720].
- N-Acetyl-D-glucosamine(anhydrous)N-Acetylmuramyl-tetrapeptide + H2O → D-Alanine + N-Acetyl-D-glucosamine(anhydrous)N-Acetylmuramyl-tripeptide in the periplasm. N-Acetyl-D-glucosamine(anhydrous)N-Acetylmuramyl-tetrapeptide L,D-carboxypeptidase (periplasmic), encoded by mepS [ECOLIN_RS12720].
- N-Acetyl-D-glucosamine(anhydrous)N-Acetylmuramyl-tripeptide + H2O → L-alanine-D-glutamate-meso-2,6-diaminoheptanedioate + N-Acetyl-D-glucosamine(anhydrous)N-Acetylmuramic acid in the periplasm. N-Acetyl-D-glucosamine(anhydrous)N-Acetylmuramyl-tripeptide amidase (periplasm), encoded by amiB [ECOLIN_RS24215] or amiA [ECOLIN_RS13960] or amiC [ECOLIN_RS15815] or amiD [ECOLIN_RS04615].
- H2O + Two linked disacharide tetrapeptide murein units (uncrosslinked, middle of chain) → D-Alanine + Two linked disacharide tetrapeptide and tripeptide murein units (uncrosslinked, middle of chain) in the periplasm. Murein L,D-carboxypeptidase (murein4p4p) (periplasm) (EC 3.4.17.13), encoded by ldtD [ECOLIN_RS04895] or ldtA [ECOLIN_RS11615] or ldtC [ECOLIN_RS06420] or ldtE [ECOLIN_RS09385] or ldtB [ECOLIN_RS04365].
- Two linked disacharide tetrapeptide and tripeptide murein units (uncrosslinked, middle of chain) + H2O → Two linked disacharide tripeptide murein units (uncrosslinked, middle of chain) + D-Alanine in the periplasm. Murein L,D-carboxypeptidase (murein4p3p) (periplasm) (EC 3.4.17.13), encoded by ldtC [ECOLIN_RS06420] or ldtB [ECOLIN_RS04365] or ldtA [ECOLIN_RS11615] or ldtE [ECOLIN_RS09385] or ldtD [ECOLIN_RS04895].
- Two linked disacharide tripeptide murein units (uncrosslinked, middle of chain) → 2 N-Acetyl-D-glucosamine(anhydrous)N-Acetylmuramyl-tripeptide in the periplasm. Murein lytic transglycosylase (murein3p3p) (periplasm), encoded by slt [ECOLIN_RS25210] or mltA [ECOLIN_RS15675] or mltB [ECOLIN_RS15070] or emtA [ECOLIN_RS07205] or mltC [ECOLIN_RS16480] or mltF [ECOLIN_RS14475] or mltD [ECOLIN_RS01155].
- Two linked disacharide tetrapeptide and tripeptide murein units (uncrosslinked, middle of chain) → N-Acetyl-D-glucosamine(anhydrous)N-Acetylmuramyl-tripeptide + N-Acetyl-D-glucosamine(anhydrous)N-Acetylmuramyl-tetrapeptide in the periplasm. Murein lytic transglycosylase (murein4p3p) (periplasm), encoded by mltC [ECOLIN_RS16480] or slt [ECOLIN_RS25210] or mltA [ECOLIN_RS15675] or mltB [ECOLIN_RS15070] or emtA [ECOLIN_RS07205] or mltF [ECOLIN_RS14475] or mltD [ECOLIN_RS01155].
- H2O + Two disacharide linked murein units, pentapeptide crosslinked tetrapeptide (A2pm->D-ala) (middle of chain) → Two disacharide linked murein units, tripeptide crosslinked tetrapeptide (A2pm->D-ala) (middle of chain) + D-Alanyl-D-alanine in the periplasm. Murein L,D-carboxypeptidase (murein5px4p) (periplasm) (EC 3.4.17.13), encoded by ldtD [ECOLIN_RS04895] or ldtA [ECOLIN_RS11615] or ldtC [ECOLIN_RS06420] or ldtE [ECOLIN_RS09385] or ldtB [ECOLIN_RS04365].
- H2O + Two disacharide linked murein units, tripeptide crosslinked tetrapeptide (A2pm->D-ala) (middle of chain) → Two linked disacharide tetrapeptide and tripeptide murein units (uncrosslinked, middle of chain) in the periplasm. Murein D,D-endopeptidase (murein3px4p) (periplasm), encoded by dacB [ECOLIN_RS18325] or mepA [ECOLIN_RS13485] or pbpG [ECOLIN_RS12500] or mepH [ECOLIN_RS09225] or mepM [ECOLIN_RS10340] or mepS [ECOLIN_RS12720] or ampH [ECOLIN_RS02290].